Category: 8p11.21
Organism: Homo sapiens
Source: CancerGeneCensus, chr band

Members (4):
- ANK1, HOOK3, IKBKB, KAT6A